# HTR1A-S1PR1 complex

Organism: Homo sapiens
Source: CORUM
Cell line: HEK-293 cells
Purification: coimmunoprecipitation
Reference: PMID 11854302

Subunits (2):
- HTR1A (5-hydroxytryptamine receptor 1A): 5-hydroxytryptamine receptor 1A
- S1PR1 (sphingosine-1-phosphate receptor 1): Sphingosine 1-phosphate receptor 1

Synonyms: HTR1A-EDG1 complex
Functions: sphingosine-1-phosphate receptor signaling pathway; G protein-coupled receptor signaling pathway; serotonin receptor signaling pathway
